Drug: Oblimersen sodium (USAN)
KEGG drug D05216
Also called: Genasense (TN)

Properties
Formula: C172H204N62O91P17S17. 17Na
Exact mass: 6054.2294
Mol weight: 6058.35
Type: Antisense oligonucleotide

Efficacy
Antineoplastic, Translation inhibitor, Bcl-2 inhibitor

Targets
BCL2 (mRNA)

Pathways of the targets
Apoptosis (hsa04210)

Classification
Anatomical Therapeutic Chemical (ATC) classification > L ANTINEOPLASTIC AND IMMUNOMODULATING AGENTS > L01 ANTINEOPLASTIC AGENTS > L01X OTHER ANTINEOPLASTIC AGENTS > L01XX Other antineoplastic agents > L01XX36 Oblimersen
Target-based classification of drugs > Not elsewhere classified > Cellular process > Apoptosis > BCL2

Comment
Treatment of cancer and rheumatological diseases
ATC code: L01XX36
Chemical structure group: DG00728

Cross-references
CAS: 190977-41-4
PubChem: 47206935
» Japanese version   » Back
